Reaction: (2E)-hexadecenoyl-CoA (MNXM1104633) + diphosphate (MNXM11) + AMP (MNXM728294) = (E)-hexadec-2-enoate (MNXM31465) + ATP (MNXM3) + CoA (MNXM727276)
Mass and charge balanced.
Compounds:
- (2E)-hexadecenoyl-CoA (MNXM1104633; chebi:61526), C37H60N7O17P3S, charge -4, SMILES CCCCCCCCCCCCC/C=C/C(=O)SCCNC(=O)CCNC(=O)[C@H](O)C(C)(C)COP(=O)([O-])OP(=O)([O-])OC[C@H]1O[C@@H](N2C=NC3=C2N=CN=C3N)[C@H](O)[C@@H]1OP(=O)([O-])[O-]
- diphosphate (MNXM11; chebi:33019), HO7P2, charge -3, SMILES [H]OP(=O)([O-])OP(=O)([O-])[O-]
- AMP (MNXM728294; chebi:456215), C10H12N5O7P, charge -2, SMILES NC1=NC=NC2=C1N=CN2[C@@H]1O[C@H](COP(=O)([O-])[O-])[C@@H](O)[C@H]1O
- (E)-hexadec-2-enoate (MNXM31465; chebi:72745), C16H29O2, charge -1, SMILES CCCCCCCCCCCCC/C=C/C(=O)[O-]
- ATP (MNXM3; chebi:30616), C10H12N5O13P3, charge -4, SMILES NC1=NC=NC2=C1N=CN2[C@@H]1O[C@H](COP(=O)([O-])OP(=O)([O-])OP(=O)([O-])[O-])[C@@H](O)[C@H]1O
- CoA (MNXM727276; chebi:57287), C21H32N7O16P3S, charge -4, SMILES CC(C)(COP(=O)([O-])OP(=O)([O-])OC[C@H]1O[C@@H](N2C=NC3=C2N=CN=C3N)[C@H](O)[C@@H]1OP(=O)([O-])[O-])[C@@H](O)C(=O)NCCC(=O)NCCS

The same reaction in each source database:
- MetaCyc: (2E)-hexadecenoate + coenzyme A + ATP => (2E)-hexadec-2-enoyl-CoA + diphosphate + AMP
- Rhea: (E)-hexadec-2-enoate + ATP + CoA = (2E)-hexadecenoyl-CoA + AMP + diphosphate
- ModelSEED: ATP + CoA + (E)-hexadec-2-enoic acid = PPi + AMP + H+ + (2E)-Hexadecenoyl-CoA

Names: long-chain-fatty-acid--CoA ligase
EC numbers: 6.2.1.3 (long-chain-fatty-acid--CoA ligase)
Source identifiers: MetaCyc RXN-19751, Rhea 36139, ModelSEED rxn41228
MetaNetX MNXR167138
